Organism: Pseudomonas aeruginosa PAO1
Location: Cytoplasmic
General function: metabolic process
Specific function: oxidoreductase activity

Reactions:
PAMDB110539 => PAMDB110541

Gene Ontology:
Function: oxidoreductase activity
Process: metabolic process

Protein: probable short-chain dehydrogenase (PA4786)